Tumor (SVZ) micro-environment
Glioblastoma-Initiating Cells: Relationship with Neural Stem Cells and the Micro-Environment. Nicolas Goffart, et al. Cancers (Basel). 2013 Sep;5(3):1049-1071. PMC3795378, F2

The tumor (SVZ) micro-environment. GICs (light purple) are regulated by the activation of oncogenes or by environmental conditions such as hypoxia or acidosis. GICs are able to express pro-angiogenic factors, such as VEGF (vascular endothelial growth factor), able to stimulate the outgrowth of new blood vessels (red) which will in the end help to maintain tumorigenicity. Endothelial cells are also able to produce nitric oxide in the endothelium through the activation of eNOS. Activated Notch signaling by nitric oxide in GICs is notably known to accelerate tumor progression. Defects in growth factor signaling pathways usually result in the activation of downstream growth factor signaling such as the PI3K/Akt signaling pathway which has been shown to be an important regulator of glioma cell survival and GICs’ radioresistant abilities. Neural progenitor cells (yellow) display antitumor effects by secreting tumor suppressors in the niche such as bone morphogenetic protein-7 (BMP7), inducing GICs’ differentiation. Astrocytes (dark blue) are closely associated with the vascular endothelium of the niche and were shown to secrete neurotrophic factors capable of driving the invasive properties of GBM cells (CXCL12, SIP, and GDNF). Astrocytes also express high levels AEG-1. Reports suggest that AEG-1 impacts on brain tumor invasion notably through the activation of MMP-2 and MMP-9.

Candidate Homo sapiens genes, from OCR of the figure and alias matching: CXCL12, GDNF, BDNF, BMP7, SHH
